FLLL 31
Homo sapiens, Comparative Toxicogenomics Database, MeSH C548901

Interactions in context:
- FLLL 31 results in decreased phosphorylation of and results in decreased activity of STAT3 protein (PMID 20215512)
